Air Pollutants (part 54 of 72)
Homo sapiens, Comparative Toxicogenomics Database, MeSH D000393

- [Air Pollutants results in increased abundance of Particulate Matter] which results in increased expression of SFTA2 mRNA (PMID 37586242)
- [Air Pollutants results in increased abundance of Particulate Matter] which results in increased expression of SFTA3 mRNA (PMID 37586242)
- SFTPA1 gene SNP affects the susceptibility to [Air Pollutants results in increased abundance of Nitrogen Oxides] (PMID 37386634)
- SFTPA1 gene SNP affects the susceptibility to [Air Pollutants results in increased abundance of Ozone] (PMID 37386634)
- [Air Pollutants results in increased abundance of Particulate Matter] which results in increased expression of SFTPB mRNA (PMID 37586242)
- [Air Pollutants results in increased abundance of Particulate Matter] which results in increased expression of SFTPC mRNA (PMID 37586242)
- [Air Pollutants results in increased abundance of Particulate Matter] which results in increased expression of SFTPD mRNA (PMID 37586242)
- [[Vehicle Emissions results in increased abundance of Air Pollutants] which results in increased abundance of Carbon Monoxide] which results in increased expression of SFTPD protein (PMID 37141245)
- [[Vehicle Emissions results in increased abundance of Air Pollutants] which results in increased abundance of Nitrogen Dioxide] which results in increased expression of SFTPD protein (PMID 37141245)
- [[Vehicle Emissions results in increased abundance of Air Pollutants] which results in increased abundance of Particulate Matter] which results in increased expression of SFTPD protein (PMID 37141245)
- [[Vehicle Emissions results in increased abundance of Air Pollutants] which results in increased abundance of Soot] which results in increased expression of SFTPD protein (PMID 37141245)
- [Air Pollutants results in increased abundance of Ozone] which affects the expression of SFXN2 mRNA (PMID 35430440)
- [Air Pollutants results in increased abundance of [Acrolein co-treated with methacrylaldehyde co-treated with alpha-pinene co-treated with Ozone]] which affects the expression of SFXN3 mRNA (PMID 32699268)
- [Air Pollutants results in increased abundance of Particulate Matter analog] which results in decreased expression of SFXN3 mRNA (PMID 38156290)
- [Air Pollutants results in increased abundance of Particulate Matter] which results in decreased expression of SFXN3 mRNA (PMID 38156290)
- [Air Pollutants results in increased abundance of Particulate Matter analog] which results in increased expression of SFXN4 mRNA (PMID 38156290)
- [Air Pollutants results in increased abundance of Particulate Matter] which results in increased expression of SFXN4 mRNA (PMID 38156290)
- [Air Pollutants results in increased abundance of [Acrolein co-treated with methacrylaldehyde co-treated with alpha-pinene co-treated with Ozone]] which results in increased oxidation of SFXN5 mRNA (PMID 32699268)
- [Air Pollutants results in increased abundance of Ozone] which affects the expression of SFXN5 mRNA (PMID 35430440)
- [Air Pollutants results in increased abundance of Particulate Matter] which results in increased expression of SGCA mRNA (PMID 37586242)
- [Air Pollutants results in increased abundance of Particulate Matter] which results in decreased expression of SGK1 mRNA (PMID 38156290)
- [Air Pollutants results in increased abundance of [Acrolein co-treated with methacrylaldehyde co-treated with alpha-pinene co-treated with Ozone]] which results in increased expression of SGMS1 mRNA (PMID 32699268)
- [Air Pollutants results in increased abundance of Particulate Matter] which results in decreased expression of SGMS1 mRNA (PMID 37586242)
- [Smoke results in increased abundance of Air Pollutants] which results in increased expression of SGO1 mRNA (PMID 38245732)
- [Air Pollutants results in increased abundance of Particulate Matter] which results in decreased expression of SGO2 mRNA (PMID 37586242, 38156290)
- [Smoke results in increased abundance of Air Pollutants] which results in increased expression of SGPL1 mRNA (PMID 38245732)
- [Air Pollutants results in increased abundance of Particulate Matter] which results in decreased expression of SGPP1 mRNA (PMID 37586242)
- [Air Pollutants results in increased abundance of Particulate Matter] which results in decreased expression of SGPP2 mRNA (PMID 38156290)
- [Air Pollutants results in increased abundance of Particulate Matter] which results in increased expression of SGPP2 mRNA (PMID 37586242)
- [Air Pollutants results in increased abundance of [Acrolein co-treated with methacrylaldehyde co-treated with alpha-pinene co-treated with Ozone]] which results in increased oxidation of SGSM3 mRNA (PMID 32699268)
- [Smoke results in increased abundance of Air Pollutants] which results in increased expression of SGSM3 mRNA (PMID 38245732)
- [Air Pollutants results in increased abundance of Particulate Matter analog] which results in increased expression of SGTB mRNA (PMID 38156290)
- [Air Pollutants results in increased abundance of Particulate Matter] which results in decreased expression of SGTB mRNA (PMID 37586242)
- [Air Pollutants results in increased abundance of Particulate Matter] which results in increased expression of SGTB mRNA (PMID 38156290)
- [Air Pollutants results in increased abundance of [Acrolein co-treated with methacrylaldehyde co-treated with alpha-pinene co-treated with Ozone]] which results in increased oxidation of SH2B1 mRNA (PMID 32699268)
- [Air Pollutants results in increased abundance of Ozone] which affects the expression of SH2B2 mRNA (PMID 35430440)
- [Air Pollutants results in increased abundance of Particulate Matter analog] which results in increased expression of SH2D5 mRNA (PMID 38156290)
- [Air Pollutants results in increased abundance of Particulate Matter] which results in increased expression of SH2D5 mRNA (PMID 38156290)
- [Air Pollutants results in increased abundance of [Acrolein co-treated with methacrylaldehyde co-treated with alpha-pinene co-treated with Ozone]] which results in increased oxidation of SH3BGRL mRNA (PMID 32699268)
- [Air Pollutants results in increased abundance of Particulate Matter] which results in decreased expression of SH3BGRL mRNA (PMID 37586242, 38156290)
- [Air Pollutants results in increased abundance of Particulate Matter] which results in increased expression of SH3BGRL2 mRNA (PMID 38156290)
- [Air Pollutants results in increased abundance of Ozone] which affects the expression of SH3BP2 mRNA (PMID 35430440)
- [Air Pollutants results in increased abundance of [Acrolein co-treated with methacrylaldehyde co-treated with alpha-pinene co-treated with Ozone]] which results in decreased expression of SH3BP4 mRNA (PMID 32699268)
- [Air Pollutants results in increased abundance of Ozone] which affects the expression of SH3BP5L mRNA (PMID 35430440)
- [Air Pollutants results in increased abundance of Ozone] which affects the expression of SH3D19 mRNA (PMID 35430440)
- [Air Pollutants results in increased abundance of Nitrogen Oxides] which affects the methylation of SH3D21 gene (PMID 34941772)
- [Air Pollutants results in increased abundance of Ozone] which affects the expression of SH3D21 mRNA (PMID 35430440)
- [Air Pollutants results in increased abundance of [Acrolein co-treated with methacrylaldehyde co-treated with alpha-pinene co-treated with Ozone]] which results in increased oxidation of SH3GL1 mRNA (PMID 32699268)
- [Air Pollutants results in increased abundance of Particulate Matter] which affects the methylation of and affects the expression of SH3GL2 mRNA (PMID 33212358)
- [Air Pollutants results in increased abundance of Particulate Matter] which results in increased expression of SH3GLB2 mRNA (PMID 37586242)
- [Air Pollutants results in increased abundance of Particulate Matter analog] which results in increased expression of SH3KBP1 mRNA (PMID 38156290)
- [Air Pollutants results in increased abundance of Particulate Matter] which results in decreased expression of SH3KBP1 mRNA (PMID 37586242)
- [Air Pollutants results in increased abundance of Particulate Matter] which results in increased expression of SH3KBP1 mRNA (PMID 38156290)
- [Air Pollutants results in increased abundance of Particulate Matter analog] which results in decreased expression of SH3PXD2A mRNA (PMID 38156290)
- [Air Pollutants results in increased abundance of Particulate Matter] which results in decreased expression of SH3PXD2A mRNA (PMID 38156290)
- [Air Pollutants results in increased abundance of Particulate Matter] which results in decreased expression of SH3PXD2B mRNA (PMID 38156290)
- [Air Pollutants results in increased abundance of Particulate Matter analog] which results in increased expression of SH3RF1 mRNA (PMID 38156290)
- [Air Pollutants results in increased abundance of Particulate Matter] which results in decreased expression of SH3RF1 mRNA (PMID 37586242)
- [Air Pollutants results in increased abundance of Particulate Matter] which results in increased expression of SH3RF1 mRNA (PMID 38156290)
- [Air Pollutants results in increased abundance of Particulate Matter] which results in decreased expression of SH3RF2 mRNA (PMID 38156290)
- [Air Pollutants results in increased abundance of Particulate Matter] which results in increased expression of SH3TC1 mRNA (PMID 38156290)
- [Air Pollutants results in increased abundance of Particulate Matter] which results in decreased expression of SH3TC2 mRNA (PMID 38156290)
- [Air Pollutants results in increased abundance of Particulate Matter] which results in increased expression of SHANK1 mRNA (PMID 37586242)
- [Air Pollutants results in increased abundance of Ozone] which affects the expression of SHARPIN mRNA (PMID 35430440)
- [Air Pollutants results in increased abundance of Particulate Matter analog] which results in decreased expression of SHB mRNA (PMID 38156290)
- [Air Pollutants results in increased abundance of Particulate Matter] which results in decreased expression of SHB mRNA (PMID 38156290)
- [Air Pollutants results in increased abundance of Particulate Matter analog] which results in decreased expression of SHC1 mRNA (PMID 38156290)
- [Air Pollutants results in increased abundance of Particulate Matter] which results in decreased expression of SHC4 mRNA (PMID 37586242)
- [Smoke results in increased abundance of Air Pollutants] which results in decreased expression of SHC4 mRNA (PMID 38245732)
- [Air Pollutants results in increased abundance of Particulate Matter] which results in decreased expression of SHCBP1 mRNA (PMID 37586242)
- [Air Pollutants results in increased abundance of Ozone] which affects the expression of SHF mRNA (PMID 35430440)
- [Air Pollutants results in increased abundance of Particulate Matter] which affects the methylation of SHH gene (PMID 35835166)
- [Air Pollutants results in increased abundance of Particulate Matter analog] which results in increased expression of SHISA2 mRNA (PMID 38156290)
- [Air Pollutants results in increased abundance of Particulate Matter] which results in increased expression of SHISA2 mRNA (PMID 38156290)
- [Air Pollutants results in increased abundance of Particulate Matter] which results in increased expression of SHISA7 mRNA (PMID 37586242)
- [Air Pollutants results in increased abundance of Particulate Matter] which results in decreased expression of SHISA8 mRNA (PMID 38200189)
- [Smoke results in increased abundance of Air Pollutants] which results in increased expression of SHISA8 mRNA (PMID 38245732)
- [Air Pollutants results in increased abundance of Particulate Matter] which results in decreased expression of SHISA9 mRNA (PMID 38156290)
- [Air Pollutants results in increased abundance of Particulate Matter] which results in increased expression of SHISAL1 mRNA (PMID 26382838)
- [Air Pollutants results in increased abundance of Particulate Matter] which results in increased expression of SHISAL2A mRNA (PMID 37586242)
- [Air Pollutants results in increased abundance of Particulate Matter] which results in increased expression of SHKBP1 mRNA (PMID 37586242)
- [Smoke results in increased abundance of Air Pollutants] which results in decreased expression of SHKBP1 mRNA (PMID 38245732)
- [Air Pollutants results in increased abundance of Particulate Matter] which results in decreased expression of SHLD2 mRNA (PMID 37586242)
- [Air Pollutants results in increased abundance of [Acrolein co-treated with methacrylaldehyde co-treated with alpha-pinene co-treated with Ozone]] which results in increased expression of SHMT1 mRNA (PMID 32699268)
- [Air Pollutants results in increased abundance of Particulate Matter] which results in decreased expression of SHMT1 mRNA (PMID 38156290)
- [Air Pollutants results in increased abundance of [Acrolein co-treated with methacrylaldehyde co-treated with alpha-pinene co-treated with Ozone]] which results in increased expression of and results in increased oxidation of SHMT2 mRNA (PMID 32699268)
- [Air Pollutants results in increased abundance of Particulate Matter analog] which results in increased expression of SHMT2 mRNA (PMID 38156290)
- [Air Pollutants results in increased abundance of Particulate Matter] which results in increased expression of SHMT2 mRNA (PMID 38156290)
- [Smoke results in increased abundance of Air Pollutants] which results in decreased expression of SHOC1 mRNA (PMID 38245732)
- [Air Pollutants results in increased abundance of Particulate Matter] which results in decreased expression of SHOC2 mRNA (PMID 37586242)
- [Air Pollutants results in increased abundance of Particulate Matter] which results in decreased expression of SHPK mRNA (PMID 38156290)
- [Air Pollutants results in increased abundance of Particulate Matter] which results in decreased expression of SHPRH mRNA (PMID 37586242)
- [Air Pollutants results in increased abundance of [Acrolein co-treated with methacrylaldehyde co-treated with alpha-pinene co-treated with Ozone]] which results in increased oxidation of SHQ1 mRNA (PMID 32699268)
- [Air Pollutants results in increased abundance of Particulate Matter] which affects the methylation of SHROOM3 gene (PMID 35835166)
- [Air Pollutants results in increased abundance of Particulate Matter] which results in decreased expression of SHTN1 mRNA (PMID 37586242)
- [[Coal results in increased abundance of Smoke] which results in increased abundance of Air Pollutants] which results in decreased expression of SHTN1 mRNA (PMID 26468118)
- [Air Pollutants results in increased abundance of Ozone] which affects the expression of SIAH1 mRNA (PMID 35430440)
- [Air Pollutants results in increased abundance of Particulate Matter] which results in decreased expression of SIDT2 mRNA (PMID 37586242, 38156290)
- [Air Pollutants results in increased abundance of Particulate Matter] which results in increased expression of SIGIRR mRNA (PMID 37586242)
- [Air Pollutants results in increased abundance of Ozone] which results in increased expression of SIGLEC10 mRNA (PMID 26035830)
- [Air Pollutants results in increased abundance of Particulate Matter] which results in increased expression of SIGLEC10 mRNA (PMID 37586242)
- [Air Pollutants results in increased abundance of Ozone] which affects the expression of SIGLEC8 mRNA (PMID 35430440)
- [Air Pollutants results in increased abundance of Ozone] which affects the expression of SIK3 mRNA (PMID 35430440)
- [Smoke results in increased abundance of Air Pollutants] which results in decreased expression of SIKE1 mRNA (PMID 38245732)
- [[Coal results in increased abundance of Smoke] which results in increased abundance of Air Pollutants] which results in increased expression of SIM1 mRNA (PMID 26468118)
- [Air Pollutants results in increased abundance of Ozone] which affects the expression of SIMC1 mRNA (PMID 35430440)
- [Air Pollutants results in increased abundance of Particulate Matter] which results in decreased expression of SIMC1 mRNA (PMID 37586242)
- [Air Pollutants results in increased abundance of Ozone] which affects the expression of SIN3A mRNA (PMID 35430440)
- [Air Pollutants results in increased abundance of Ozone] which affects the expression of SIN3B mRNA (PMID 35430440)
- [Air Pollutants results in increased abundance of [Acrolein co-treated with methacrylaldehyde co-treated with alpha-pinene co-treated with Ozone]] which results in decreased expression of and results in increased oxidation of SIPA1 mRNA (PMID 32699268)
- [Air Pollutants results in increased abundance of Ozone] which affects the expression of SIPA1 mRNA (PMID 35430440)
- [Air Pollutants results in increased abundance of Particulate Matter analog] which results in decreased expression of SIPA1 mRNA (PMID 38156290)
- [Air Pollutants results in increased abundance of [Acrolein co-treated with methacrylaldehyde co-treated with alpha-pinene co-treated with Ozone]] which results in decreased expression of SIPA1L1 mRNA (PMID 32699268)
- [Air Pollutants results in increased abundance of Ozone] which affects the expression of SIPA1L1 mRNA (PMID 35430440)
- [Air Pollutants results in increased abundance of Particulate Matter] which results in decreased expression of SIRT1 mRNA (PMID 37586242)
- [Air Pollutants results in increased abundance of [Benzo(a)pyrene co-treated with ceric oxide]] which results in decreased expression of SIRT2 protein (PMID 36982514)
- [Air Pollutants results in increased abundance of Ozone] which affects the expression of SIRT6 mRNA (PMID 35430440)
- [Air Pollutants results in increased abundance of [Acrolein co-treated with methacrylaldehyde co-treated with alpha-pinene co-treated with Ozone]] which results in decreased expression of SIRT7 mRNA (PMID 32699268)
- [Air Pollutants results in increased abundance of Ozone] which affects the expression of SIRT7 mRNA (PMID 35430440)
- [Air Pollutants results in increased abundance of [Acrolein co-treated with methacrylaldehyde co-treated with alpha-pinene co-treated with Ozone]] which results in increased oxidation of SIVA1 mRNA (PMID 32699268)
- [Air Pollutants results in increased abundance of Ozone] which affects the expression of SIVA1 mRNA (PMID 35430440)
- [Air Pollutants results in increased abundance of Particulate Matter analog] which results in decreased expression of SIX2 mRNA (PMID 38156290)
- [Air Pollutants results in increased abundance of Particulate Matter] which results in decreased expression of SIX2 mRNA (PMID 38156290)
- [Air Pollutants results in increased abundance of Particulate Matter] which results in decreased expression of SIX5 mRNA (PMID 38156290)
- [Air Pollutants results in increased abundance of Particulate Matter] which results in increased expression of SIX5 mRNA (PMID 37586242)
- [Air Pollutants results in increased abundance of Particulate Matter] which results in decreased expression of SKA1 mRNA (PMID 37586242)
- [Air Pollutants results in increased abundance of Particulate Matter] which results in decreased expression of SKA2 mRNA (PMID 37586242, 38156290)
- [Air Pollutants results in increased abundance of Particulate Matter] which results in decreased expression of SKA3 mRNA (PMID 37586242)
- [Air Pollutants results in increased abundance of Particulate Matter] which results in increased expression of SKAP1 mRNA (PMID 37586242)
- [[Vehicle Emissions results in increased abundance of Air Pollutants] which results in increased abundance of Nitrogen Dioxide] which affects the methylation of SKAP2 gene (PMID 38573328)
- [Air Pollutants results in increased abundance of Ozone] which affects the expression of SKI mRNA (PMID 35430440)
- [Air Pollutants results in increased abundance of [Acrolein co-treated with methacrylaldehyde co-treated with alpha-pinene co-treated with Ozone]] which results in increased expression of SKIC8 mRNA (PMID 32699268)
- [Air Pollutants results in increased abundance of Particulate Matter] which results in decreased expression of SKIDA1 mRNA (PMID 38156290)
- [Air Pollutants results in increased abundance of Ozone] which affects the expression of SKIV2L mRNA (PMID 35430440)
- [Air Pollutants results in increased abundance of Particulate Matter] which results in decreased expression of SKP1 mRNA (PMID 37586242)
- [Air Pollutants results in increased abundance of Particulate Matter] which results in decreased expression of SKP2 mRNA (PMID 38156290)
- [Air Pollutants results in increased abundance of Particulate Matter] which results in increased expression of SLAMF7 mRNA (PMID 37586242)
- [Air Pollutants results in increased abundance of Particulate Matter] which results in decreased expression of SLBP mRNA (PMID 37586242)
- [Air Pollutants results in increased abundance of Particulate Matter] which results in increased expression of SLC10A5 mRNA (PMID 38156290)
- [Air Pollutants results in increased abundance of Ozone] which affects the expression of SLC11A1 mRNA (PMID 35430440)
- [Air Pollutants results in increased abundance of Particulate Matter] which results in increased expression of SLC11A1 mRNA (PMID 37586242)
- [Air Pollutants results in increased abundance of Ozone] which affects the expression of SLC12A4 mRNA (PMID 35430440)
- [Air Pollutants results in increased abundance of Particulate Matter analog] which results in decreased expression of SLC12A5 mRNA (PMID 38156290)
- [Air Pollutants results in increased abundance of Particulate Matter] which results in decreased expression of SLC12A5 mRNA (PMID 38156290)
- [Air Pollutants results in increased abundance of Particulate Matter analog] which results in increased expression of SLC12A7 mRNA (PMID 38156290)
- [Air Pollutants results in increased abundance of Particulate Matter] which results in increased expression of SLC12A7 mRNA (PMID 38156290)
- [Air Pollutants results in increased abundance of Ozone] which affects the expression of SLC12A9 mRNA (PMID 35430440)
- [Air Pollutants results in increased abundance of Particulate Matter] which results in decreased expression of SLC12A9 mRNA (PMID 38156290)
- [Air Pollutants results in increased abundance of Particulate Matter] which results in increased expression of SLC13A3 mRNA (PMID 38156290)
- [Air Pollutants results in increased abundance of Particulate Matter] which results in increased expression of SLC14A1 mRNA (PMID 38200189)
- [Air Pollutants results in increased abundance of Ozone] which affects the expression of SLC15A2 mRNA (PMID 35430440)
- [Air Pollutants results in increased abundance of Ozone] which affects the expression of SLC15A3 mRNA (PMID 35430440)
- [Air Pollutants results in increased abundance of Particulate Matter] which results in decreased expression of SLC15A3 mRNA (PMID 35653832)
- [Air Pollutants results in increased abundance of Particulate Matter] which results in increased expression of SLC16A11 mRNA (PMID 37586242)
- [Air Pollutants results in increased abundance of Particulate Matter analog] which results in decreased expression of SLC16A12 mRNA (PMID 38156290)
- [Air Pollutants results in increased abundance of Particulate Matter] which results in decreased expression of SLC16A12 mRNA (PMID 38156290)
- [Air Pollutants results in increased abundance of Ozone] which affects the expression of SLC16A14 mRNA (PMID 35430440)
- [Air Pollutants results in increased abundance of Particulate Matter analog] which results in decreased expression of SLC16A14 mRNA (PMID 38156290)
- [Air Pollutants results in increased abundance of Particulate Matter] which results in decreased expression of SLC16A14 mRNA (PMID 37586242, 38156290)
- [Air Pollutants results in increased abundance of Particulate Matter] which results in increased expression of SLC16A1-AS1 mRNA (PMID 38156290)
- [Air Pollutants results in increased abundance of Particulate Matter] which results in decreased expression of SLC16A2 mRNA (PMID 37586242, 38156290)
- [Air Pollutants results in increased abundance of [Acrolein co-treated with methacrylaldehyde co-treated with alpha-pinene co-treated with Ozone]] which results in decreased expression of SLC16A3 mRNA (PMID 32699268)
- [Air Pollutants results in increased abundance of Ozone] which affects the expression of SLC16A3 mRNA (PMID 35430440)
- [Air Pollutants results in increased abundance of Particulate Matter] which results in decreased expression of SLC16A3 mRNA (PMID 38156290)
- [Air Pollutants results in increased abundance of [Acrolein co-treated with methacrylaldehyde co-treated with alpha-pinene co-treated with Ozone]] which results in increased expression of SLC16A4 mRNA (PMID 32699268)
- [Air Pollutants results in increased abundance of Particulate Matter] which results in decreased expression of SLC16A4 mRNA (PMID 37586242)
- [Air Pollutants results in increased abundance of Ozone] which affects the expression of SLC16A5 mRNA (PMID 35430440)
- [Air Pollutants results in increased abundance of [Acrolein co-treated with methacrylaldehyde co-treated with alpha-pinene co-treated with Ozone]] which results in decreased expression of SLC16A6 mRNA (PMID 32699268)
- [Air Pollutants results in increased abundance of Particulate Matter analog] which results in increased expression of SLC16A6 mRNA (PMID 38156290)
- [Air Pollutants results in increased abundance of Particulate Matter] which results in increased expression of SLC16A6 mRNA (PMID 32487172)
- [Air Pollutants results in increased abundance of [Acrolein co-treated with methacrylaldehyde co-treated with alpha-pinene co-treated with Ozone]] which results in decreased expression of SLC16A7 mRNA (PMID 32699268)
- [Air Pollutants results in increased abundance of Particulate Matter] which results in decreased expression of SLC16A7 mRNA (PMID 37586242)
- [Smoke results in increased abundance of Air Pollutants] which results in decreased expression of SLC16A7 mRNA (PMID 38245732)
- [Air Pollutants results in increased abundance of Particulate Matter] which results in increased expression of SLC16A9 mRNA (PMID 38156290)
- [Air Pollutants results in increased abundance of Particulate Matter] which results in decreased expression of SLC17A5 mRNA (PMID 37586242)
- [Air Pollutants results in increased abundance of Particulate Matter] which results in increased expression of SLC18A3 mRNA (PMID 37586242)
- [Air Pollutants results in increased abundance of Particulate Matter] which results in decreased expression of SLC18B1 mRNA (PMID 37586242)
- [Air Pollutants results in increased abundance of Ozone] which affects the expression of SLC19A1 mRNA (PMID 35430440)
- [Air Pollutants results in increased abundance of Particulate Matter] which results in decreased expression of SLC19A2 mRNA (PMID 37586242)
- [Air Pollutants results in increased abundance of Particulate Matter analog] which results in decreased expression of SLC1A3 mRNA (PMID 38156290)
- [Air Pollutants results in increased abundance of Particulate Matter] which results in decreased expression of SLC1A3 mRNA (PMID 38156290)
- [Air Pollutants results in increased abundance of Particulate Matter analog] which results in increased expression of SLC1A4 mRNA (PMID 38156290)
- [Air Pollutants results in increased abundance of Particulate Matter] which results in increased expression of SLC1A4 mRNA (PMID 38156290)
- [Air Pollutants results in increased abundance of Particulate Matter] which results in increased expression of SLC1A5 mRNA (PMID 37586242)
- [Air Pollutants results in increased abundance of [Acrolein co-treated with methacrylaldehyde co-treated with alpha-pinene co-treated with Ozone]] which results in increased oxidation of SLC20A1 mRNA (PMID 32699268)
- [Air Pollutants results in increased abundance of Ozone] which affects the expression of SLC20A1 mRNA (PMID 35430440)
- [Air Pollutants results in increased abundance of Particulate Matter] which results in decreased expression of SLC20A1 mRNA (PMID 37586242)
- [Air Pollutants results in increased abundance of Particulate Matter] which results in increased expression of SLC20A1 mRNA (PMID 38156290)
- [Air Pollutants results in increased abundance of [Acrolein co-treated with methacrylaldehyde co-treated with alpha-pinene co-treated with Ozone]] which results in increased expression of SLC20A2 mRNA (PMID 32699268)
- [Air Pollutants results in increased abundance of Ozone] which affects the expression of SLC22A1 mRNA (PMID 35430440)
- [Air Pollutants results in increased abundance of Ozone] which affects the expression of SLC22A15 mRNA (PMID 35430440)
- [Air Pollutants results in increased abundance of Particulate Matter analog] which results in increased expression of SLC22A15 mRNA (PMID 38156290)
- [Air Pollutants results in increased abundance of Particulate Matter] which results in decreased expression of SLC22A15 mRNA (PMID 37586242)
- [Air Pollutants results in increased abundance of Particulate Matter] which results in increased expression of SLC22A15 mRNA (PMID 38156290)
- [Air Pollutants results in increased abundance of Particulate Matter] which results in increased expression of SLC22A23 mRNA (PMID 37586242)
- [Air Pollutants results in increased abundance of Particulate Matter analog] which results in decreased expression of SLC22A3 mRNA (PMID 38156290)
- [Air Pollutants results in increased abundance of Particulate Matter] which results in decreased expression of SLC22A3 mRNA (PMID 38156290)
- [Air Pollutants results in increased abundance of Particulate Matter] which results in increased expression of SLC22A31 mRNA (PMID 37586242)
- [Air Pollutants results in increased abundance of Ozone] which affects the expression of SLC22A4 mRNA (PMID 35430440)
- [Air Pollutants results in increased abundance of Particulate Matter] which results in decreased expression of SLC22A4 mRNA (PMID 37586242)
- [Air Pollutants results in increased abundance of Ozone] which affects the expression of SLC22A5 mRNA (PMID 35430440)
- [Air Pollutants results in increased abundance of [Acrolein co-treated with methacrylaldehyde co-treated with alpha-pinene co-treated with Ozone]] which results in increased expression of SLC24A1 mRNA (PMID 32699268)
